TMN2 (SGD:S000002514)
GO-CAM causal activity model. Organism: Saccharomyces cerevisiae S288C.

Annotated activities:
- TMN2 acts in vacuolar transport [genetic interaction: PMID 20526336]
- TMN2 acts in invasive growth in response to glucose limitation [mutant phenotype: PMID 18178563]
- TMN2 has no recorded molecular function [no data found: GO_REF:0000015]
- TMN2 acts in intracellular copper ion homeostasis [genetic interaction: PMID 20681974]
- TMN2 acts in pseudohyphal growth [genetic interaction: PMID 18178563]
Other statements:
- TMN2 (located in fungal-type vacuole membrane) [direct assay: PMID 20681974]